thioxolone
Homo sapiens, Comparative Toxicogenomics Database, MeSH C009474

Thioxolone results in decreased activity of protein:
- CA2 (PMID 16858005)
